Carlactonoic acid methyltransferase that contributes to the inhibition of shoot branching in Arabidopsis
A carlactonoic acid methyltransferase that contributes to the inhibition of shoot branching in Arabidopsis. Kiyoshi Mashiguchi, et al. Proc Natl Acad Sci U S A. 2022 Apr 5;119(14):e2111565119. PMC9168466, F1

Proposed biosynthetic pathway of SLs. Blue, red, green, and orange letters indicate genes of rice, Arabidopsis, pea, and petunia, respectively. 2OGD, 2-oxoglutarate-dependent dioxygenase; CCD, carotenoid cleavage dioxygenase.
